Fructose and Mannose Metabolism in Homo sapiens
Subsystem of iAT_PLT_636, a genome-scale metabolic model of Homo sapiens. It holds 8 reactions and 16 genes.

- D-Glucose + H+ + Nicotinamide adenine dinucleotide phosphate - reduced -> Nicotinamide adenine dinucleotide phosphate + D-Sorbitol in the cytosol. D sorbitol reductase (EC 1.1.1.72, 1.1.1.19, 1.1.1.21, 1.1.1.2), encoded by AKR1A1 or AKR7A2 or AKR1B1. MetaNetX MNXR104286.
- Nicotinamide adenine dinucleotide + D-Sorbitol -> D-Fructose + H+ + Nicotinamide adenine dinucleotide - reduced in the cytosol. D sorbitol dehydrogenase  D fructose producing (EC 1.1.1.14, 1.1.1.15), encoded by SORD. Rhea 33032, 33033; KEGG R00875; MetaNetX MNXR104283.
- ATP + D-Fructose -> ADP + D-Fructose 6-phosphate + H+ in the cytosol. Hexokinase (D-fructose:ATP) (EC 2.7.1.1, 2.7.1.4), encoded by HK1 or HK2 or HK3. KEGG R00867; MetaNetX MNXR100614.
- ATP + D-Fructose 6-phosphate -> ADP + D Fructose 2 6 bisphosphate + H+ in the cytosol. 6 phosphofructo 2 kinase (EC 2.7.1.105), encoded by PFKFB2 or PFKFB3 or PFKFB4 or PFKFB1. Rhea 15654, 15656; KEGG R02732; MetaNetX MNXR102508.
- D Fructose 2 6 bisphosphate + H2O -> D-Fructose 6-phosphate + Phosphate in the cytosol. Fructose 2 6 bisphosphate 2 phosphatase (EC 3.1.3.46), encoded by FBP2 or PFKFB1 or PFKFB2 or PFKFB3 or PFKFB4 or FBP1. Rhea 17290, 17289; KEGG R02731; MetaNetX MNXR99466.
- ATP + D-Fructose -> ADP + D-Fructose 1-phosphate + H+ in the cytosol. Ketohexokinase (EC 2.7.1.3), encoded by KHK. Rhea 18145, 18148; KEGG R00866; MetaNetX MNXR100936.
- D-Fructose 1-phosphate <-> Dihydroxyacetone phosphate + D-Glyceraldehyde in the cytosol. D Fructose 1 phosphate D glyceraldehyde 3 phosphate lyase (EC 4.1.2.13), encoded by ALDOA or ALDOC. Rhea 30851, 30853; KEGG R02568; MetaNetX MNXR99460.
- ATP + D-Glyceraldehyde -> ADP + Glyceraldehyde 3-phosphate + H+ in the cytosol. Triokinase (EC 2.7.1.28), no gene assigned. Rhea 13942, 13943; KEGG R01059; MetaNetX MNXR104940.

Genes: AKR1A1, AKR7A2, AKR1B1, SORD, PFKFB2, PFKFB3, PFKFB4, PFKFB1, FBP2, FBP1, ALDOA, ALDOC, HK1, HK2, HK3, KHK